D-Allose (cpd01055) in ModelSEED biochemistry

formula C6H12O6, charge 0, mass 180.0; SMILES OC[C@H]1OC(O)[C@H](O)[C@H](O)[C@@H]1O; InChIKey WQZGKKKJIJFFOK-IVMDWMLBSA-N

Synonyms: (2R,3R,4R,5R)-2,3,4,5,6-pentahydroxyhexanal; aldehydo-D-allose; ALLOSE; D-Allopyranose; D-allopyranose; WURCS=2.0/1,1,0/[o2222h]/1/; aldehydo-D-allo-hexose; b-D-allose

KEGG C01487; MetaCyc ALLOSE, CPD-15629, D-Allopyranose; ChEBI 40822; BiGG all__D

Formed in:
- H2O [inside] + ATP [inside] + D-Allose [outside] => ADP [inside] + Phosphate [inside] + H+ [inside] + D-Allose [inside] (rxn05185, EC 3.6.3.17, 7.5.2.i)
- D-Allose [inside] <=> D-Allose [outside] (rxn08115)
- H+ [outside] + D-Allose [outside] <=> H+ [inside] + D-Allose [inside] (rxn12520)
- beta-D-galactofuranose <=> D-Allose (rxn41979)
- D-Allose <=> D-Allose (rxn60783)
- H2O [inside] + ATP [inside] + D-Allose [outside] => ADP [inside] + Phosphate [inside] + H+ [inside] + D-Allose [outside] (rxn60796)
Consumed in:
- ATP + D-Allose <=> ADP + H+ + D-Allose 6-phosphate (rxn02552, EC 2.7.1.55)
- D-Allose + G7821-MONOMER <=> MONOMER0-2482 (rxn28664)
- ATP + D-Allose <=> ADP + H+ + D-Hexose 6-phosphate (rxn36734, EC 2.7.1.1)
- ATP + D-Allose <=> ADP + H+ + D-allose 6-phosphate (rxn48934)
- D-Allose + L-lysyl-[protein] <=> H2O + N(6)-(D-psicosyl)-L-lysyl-[protein] (rxn49243)